# AT1G12730, GPI transamidase subunit PIG-U (Arabidopsis thaliana)

Lipid-related gene in the LIPID MAPS Proteome Database (LMP010446). Gene ID 837829. UniProt F4IDV8, Q94K70.

Synonyms: T12C24.26; T12C24_26
GO process: GPI anchor biosynthetic process (IEA)
GO component: integral component of membrane (IEA)
Domains: GPI transamidase subunit PIG-U